Transcription factor: FLYWCH1 (FLYWCH-type zinc finger 1)
Species: Homo sapiens
Database: CollecTRI
Content: signed transcription factor to target gene interactions collected from curated and text-mined resources

Repressed targets (1):
- ZEB1 (zinc finger E-box binding homeobox 1): GOA; PMID 30097457
